MNXR149686: 3-(cis-5,6-dihydroxycyclohexa-1,3-dien-1-yl)propanoate:NAD+ oxidoreductase

Reaction: NADH + H(+) + 3-(2,3-dihydroxyphenyl)propanoate = 3-(cis-5,6-dihydroxycyclohexa-1,3-dien-1-yl)propanoate + NAD(+)
Mass and charge balanced.
Compounds:
- NADH (MNXM10; chebi:57945), C21H27N7O14P2, charge -2, SMILES NC(=O)C1=CN([C@@H]2O[C@H](COP(=O)([O-])OP(=O)([O-])OC[C@H]3O[C@@H](N4C=NC5=C4N=CN=C5N)[C@H](O)[C@@H]3O)[C@@H](O)[C@H]2O)C=CC1
- H(+) (MNXM1; mnx:PROTON), H, charge 1, SMILES [H+]
- 3-(2,3-dihydroxyphenyl)propanoate (MNXM826; chebi:46951), C9H9O4, charge -1, SMILES O=C([O-])CCC1=C(O)C(O)=CC=C1
- 3-(cis-5,6-dihydroxycyclohexa-1,3-dien-1-yl)propanoate (MNXM730695; chebi:60087), C9H11O4, charge -1, SMILES O=C([O-])CCC1=CC=C[C@@H](O)[C@H]1O
- NAD(+) (MNXM8; chebi:57540), C21H26N7O14P2, charge -1, SMILES NC(=O)C1=CC=C[N+]([C@@H]2O[C@H](COP(=O)([O-])OP(=O)([O-])OC[C@H]3O[C@@H](N4C=NC5=C4N=CN=C5N)[C@H](O)[C@@H]3O)[C@@H](O)[C@H]2O)=C1
EC numbers: 1.3.1.87 (3-(cis-5,6-dihydroxycyclohexa-1,3-dien-1-yl)propanoate dehydrogenase)

The same reaction in each source database:
- MetaCyc PHENPRODIOLDEHYDROG-RXN: 3-(5,6-dihydroxycyclohexa-1,3-dien-1-yl)propanoate + NAD+ => H+ + 3-(2,3-dihydroxyphenyl)propanoate + NADH
- Rhea 25062: 3-(cis-5,6-dihydroxycyclohexa-1,3-dien-1-yl)propanoate + NAD(+) = 3-(2,3-dihydroxyphenyl)propanoate + NADH + H(+)
- ModelSEED rxn04599 (3-(cis-5,6-dihydroxycyclohexa-1,3-dien-1-yl)propanoate:NAD+ oxidoreductase; 2,3-dihydroxy-2,3-dihydro-phenylpropionate dehydrogenase; 2,3-dihydroxyphenylpropionate dehydrogenase; 3-(cis-5,6-dihydroxycyclohexa-1,3-dien-1-yl)propanoate dehydrogenase; R06784; cis-dihydrodiol dehydrogenase; hcaB (gene name)): NAD + cis-3-(3-carboxyethyl)-3,5-cyclohexadiene-1,2-diol = NADH + H+ + 2,3-Dihydroxyphenylpropanoate
